Relations of Homo sapiens CXCL10 in Comparative Toxicogenomics Database, through Pathway Commons
Pathway Commons computed the links between genes from records about chemicals. Many just mean that two genes share a chemical or a treatment in the cited papers.

CXCL10 catalyses a step that precedes the step catalysed by PTH [PMID 15891005, 25833952]; VDR [PMID 15883634, 16048257, 25833952].
CXCL10 changes the state of ALG2 [PMID 18997320, 25833952]; ALOX5 [PMID 7577949, 25833952]; ALPP [PMID 16815919, 25833952]; ANXA5 [PMID 11578147, 16076491, 25833952]; AOC1 [PMID 12072962, 25833952]; BID [PMID 19284563, 25833952]; CALM1 [PMID 1313429, 1708307, 3919143, 7683662, 7750573, 8125934 and 39 more]; CAPN1 [PMID 25833952, 31398423]; CASR [PMID 25833952]; CDK5R1 [PMID 18242949, 25833952]; CP [PMID 17242517, 25833952]; CXCL1 [PMID 12549928]; F8 [PMID 11513607, 25833952]; GABBR1 [PMID 15627515, 25833952]; GABBR2 [PMID 15627515, 25833952]; GAST [PMID 9277405, 25833952]; IKBKB [PMID 28924041]; IL1B [PMID 21320518, 25833952]; IL2 [PMID 21320518, 25833952]; IRF5 [PMID 28924041]; ITGB1BP2 [PMID 23184943, 25833952]; ITIH1 [PMID 16768462, 25833952]; ITIH2 [PMID 16768462, 25833952]; MARCO [PMID 18836211, 25833952]; MGP [PMID 18369157, 25833952].
CXCL10 changes the state of MMP2 [PMID 22314268, 25833952]; MMP9 [PMID 22314268, 25833952]; OCLN [PMID 11054866, 25833952]; PCDH19 [PMID 18469813, 25833952]; PRL [PMID 6197504, 25833952]; PRLR [PMID 6197504, 25833952]; PTK2 [PMID 1313429, 1708307, 3919143, 7683662, 7750573, 8125934 and 38 more]; RYR1 [PMID 15381065, 15628869, 25833952]; S100A13 [PMID 16766622, 25833952]; S100A2 [PMID 17239974, 25833952]; S100A8 [PMID 17050004, 25833952]; S100A9 [PMID 17050004, 25833952]; SOD1 [PMID 25833952]; SUGT1 [PMID 23184943, 25833952]; TJP1 [PMID 11054866, 25833952]; TNF [PMID 28924041]; TNFAIP6 [PMID 16768462, 25833952]; TNNC1 [PMID 18212018, 25833952]; UMOD [PMID 25833952, 35263610]; WNT5A [PMID 24658506, 25833952].
CXCL10 controls expression of IL6 [PMID 28924041]; TNF [PMID 28924041].
CXCL10 has its expression controlled by AHR; CAMP; IFNB1; IFNG; IL1A; MAVS [PMID 27183587]; NQO1 [PMID 21034357]; RIGI [PMID 27183587]; S100B; TGFA [PMID 21756928]; TGFB1 [PMID 21693323, 30165855]; TLR2; TNF.
CXCL10 has its state changed by ABCB1 [PMID 15112361, 21756928, 21967610, 26066604]; ABCC2 [PMID 13678430, 29681089]; ACE [PMID 14738173, 21913898]; ADRB2 [PMID 17369603, 21913898]; AGT [PMID 13678430, 29084084]; ANXA1 [PMID 21777521, 21913898]; BDNF [PMID 13678430, 17172126]; CAT [PMID 10899936, 21913898]; CAV1 [PMID 13678430, 18296501]; CD28 [PMID 13678430, 14607919]; CPD [PMID 13678430, 21688280]; CPS1 [PMID 13678430, 14718356]; CSF1 [PMID 8193360, 13678430]; CSF1R [PMID 7884313, 13678430]; CSF2 [PMID 8193360, 13678430]; CTSB; CTSK; CTSL; CTSS; CYP2E1 [PMID 13678430, 18845238]; DDAH2 [PMID 13678430, 32135237]; DUSP1 [PMID 21911040, 21913898]; EDN1 [PMID 11187978, 13678430]; EGF [PMID 17805209, 21913898]; ESR1 [PMID 13678430, 18296501].
CXCL10 has its state changed by F2 [PMID 8408661, 13678430, 22244921]; FGF20 [PMID 12360478, 21913898]; GCLM [PMID 12975258, 13678430]; GSTM2 [PMID 10905636, 21913898]; GSTM3 [PMID 10905636, 21913898]; HIF1A [PMID 20042640, 21913898]; HLA-DRB1 [PMID 13678430, 17075829]; HMOX1 [PMID 13678430, 19428335, 20888885, 21913898, 22155307]; HPGD [PMID 19584167, 21913898]; IFNG [PMID 10205001, 11161985, 11520904, 11529938, 11907163, 12244038 and 11 more]; IL10 [PMID 7582491, 12548226, 21913898]; IL1A [PMID 8218930, 13678430, 15167967, 16968468, 21513769, 21913898]; IL1B [PMID 1515551, 7519435, 7582491, 8903404, 8982730, 9266823 and 46 more]; IL4 [PMID 12115740, 13678430]; IL5 [PMID 13678430, 18206661]; INS [PMID 13678430, 16373398, 23504962, 28951307]; IRAK4; KNG1 [PMID 10535458, 12672649, 13678430]; LEP [PMID 9312173, 13678430]; NOS1 [PMID 10206825, 10956627, 13678430, 17098364, 25766886]; NOS2 [PMID 8975779, 9288130, 9706149, 9743513, 10188978, 10450786 and 62 more]; NOS3 [PMID 10956627, 11740345, 12677255, 13678430, 15207323, 15956360 and 12 more]; NOX5 [PMID 13678430, 18556569]; NQO1 [PMID 13678430, 17490654]; PDGFA [PMID 19201774, 21913898].
CXCL10 has its state changed by PIK3CA [PMID 13678430, 25601987]; PLD1 [PMID 17640750, 21913898]; PLD2 [PMID 17640750, 21913898]; PPARG [PMID 13678430, 16527820]; PRKAA1 [PMID 13678430, 20580385]; PRL [PMID 13678430, 21688280]; PTGES [PMID 17369862, 19428335, 20042640, 21913898]; PTGES2 [PMID 21913898]; PTGS1 [PMID 10231640, 10718109, 14508638, 16894348, 17084486, 19751497 and 1 more]; PTGS2 [PMID 7575673, 8621535, 8662662, 9266823, 9705326, 10231640 and 56 more]; SIRT1 [PMID 20844277, 21913898, 23257246]; SLC22A1 [PMID 21756928, 21967610, 24947867, 26066604]; SLC22A6 [PMID 12388633, 21913898]; SLC22A9 [PMID 12388633, 21913898]; SLC7A7 [PMID 11544277, 13678430]; SLCO1A2 [PMID 21756928, 21967610, 24947867, 26066604]; SLCO1B1 [PMID 21756928, 21967610, 24947867, 26066604]; SLCO1B3 [PMID 21756928, 21967610, 24947867, 26066604]; SLCO2A1 [PMID 21756928, 21967610, 24947867, 26066604]; SLCO2B1 [PMID 21756928, 21967610, 24947867, 26066604]; SLCO5A1 [PMID 21756928, 21967610, 24947867, 26066604]; SOD1 [PMID 12489993, 13678430]; SOD2 [PMID 11929863, 13678430, 14514642, 20110409, 21913898, 23964924]; SRC [PMID 13678430, 18296501]; TNF [PMID 1515551, 1993070, 9576062, 12723939, 12743569, 13678430 and 20 more].
CXCL10 has its state changed by VEGFA [PMID 21681689, 21913898]; XDH [PMID 13678430, 20888885].
CXCL10 is affected by (+)-catechin [PMID 17103373]; (-)-demecolcine [PMID 23649840]; (-)-epigallocatechin 3-gallate [PMID 22079256]; 1-O-(alpha-D-galactosyl)-N-hexacosanoylphytosphingosine [PMID 15867097]; 1-chloro-2,4-dinitrobenzene [PMID 19647056, 20146380, 21404309]; 1-naphthyl isothiocyanate [PMID 27344345]; 1-nitropyrene [PMID 19428942, 19879285]; 17beta-estradiol [PMID 15557169, 17404688, 30165855, 31614463, 35192832]; 2,3,7,8-tetrachlorodibenzodioxine [PMID 15644576, 19770486, 20106945, 20959002, 21215274, 22298810 and 6 more]; 2,6-dichloroindophenol [PMID 21034357]; 3,3',4,4',5-pentachlorobiphenyl [PMID 23146750, 28351761, 35618242]; 3-Nitrofluoranthene [PMID 19879285]; 5-aza-2'-deoxycytidine [PMID 17488656]; 7-ketocholesterol [PMID 24895526]; 8-Br-cAMP [PMID 22079614]; Arsenic Trioxide [PMID 17530438, 27829220]; Aurin [PMID 25477506]; CGP 52608 [PMID 28238834]; CH-223191 [PMID 28655636]; Calcium Phosphate [PMID 14600836]; Dasatinib [PMID 17962511, 23825585]; Delta(9)-tetrahydrocannabinol [PMID 32244040]; Itraconazole [PMID 24471457]; L-ascorbic acid [PMID 19932582]; Luliconazole [PMID 24471457].
CXCL10 is affected by Monobutylphthalate [PMID 30398665]; N(alpha)-methyl-L-tryptophan [PMID 22595364, 31054353]; NS-398 [PMID 18096868]; PD 168393 [PMID 21967610]; Resveratrol [PMID 21189227, 21756928, 21967610, 26066604]; S-(1,2-dichlorovinyl)-L-cysteine [PMID 35811015]; S-nitrosoglutathione [PMID 13678430]; Vincristine [PMID 23649840]; acteoside [PMID 21756928, 21967610]; aflatoxin B1 [PMID 20106945, 27153756]; all-trans-retinoic acid [PMID 33167477]; allopurinol [PMID 18322232]; alloxanthine [PMID 25091725]; alpha phellandrene [PMID 25075043]; aluminium hydroxide [PMID 17404311]; amorolfine [PMID 24471457]; amoxicillin [PMID 25091725]; anthra[1,9-cd]pyrazol-6(2H)-one [PMID 12832416]; apocynin [PMID 18322232, 22414048]; bafilomycin A1 [PMID 26682054]; beclomethasone [PMID 17996064]; benzo[a]pyrene [PMID 19152381, 21839799, 23735875, 27901495, 28351761, 32234424]; benzoates [PMID 29472718]; beta-naphthoflavone [PMID 32858204]; bilirubin IXalpha [PMID 20196124].
CXCL10 is affected by bis(2-chloroethyl) sulfide [PMID 33491125]; bisphenol A [PMID 27745655, 30398665]; butanal [PMID 26079696]; butenafine [PMID 24471457]; calcium phosphate [PMID 14600836]; cannabidiol [PMID 31250491, 32244040, 34740670]; cannabinoid [PMID 31250491]; celastrol [PMID 25477506]; chloroquine [PMID 26682054]; chondroitin sulfate [PMID 25833952]; clozapine [PMID 36482696]; cobalt dichloride [PMID 24386269, 25183586]; cocaine [PMID 10065903]; copper(II) sulfate [PMID 19549813]; crocidolite asbestos [PMID 25351596, 29507420]; cycloheximide [PMID 22121136]; cyclosporin A [PMID 20106945, 27989131]; dexamethasone [PMID 27568862]; dimethyl fumarate [PMID 30021835]; dioxygen [PMID 27103661]; divanadium pentaoxide [PMID 17459161, 18322232]; doramapimod [PMID 17996064]; doxorubicin [PMID 29803840, 29959987]; entinostat [PMID 27188386]; ethylene glycol bis(2-aminoethyl)tetraacetic acid [PMID 21245013].
CXCL10 is affected by formaldehyde [PMID 23649840]; fragrance [PMID 24768652]; fulvestrant [PMID 15557169]; gadodiamide [PMID 20959327]; hexadecanoic acid [PMID 30547786]; hydroxychloroquine [PMID 25321315]; ibuprofen [PMID 19020770]; imatinib methanesulfonate [PMID 21935477]; imiquimod [PMID 28655636]; indometacin [PMID 21913898]; iron(2+) sulfate (anhydrous) [PMID 19428942]; isoniazide [PMID 28444390]; isotretinoin [PMID 15972972]; ketoconazole [PMID 24471457]; leptomycin B [PMID 21967610]; levonorgestrel [PMID 19074003]; lipopolysaccharide [PMID 10027076, 11123339, 15860229, 17529908, 19020770, 19426678 and 29 more]; lucanthone [PMID 21148553]; magnesium dihydroxide [PMID 17404311]; manganese(II) chloride [PMID 27427241]; methamphetamine [PMID 25290377]; methyl methanesulfonate [PMID 23649840]; methylarsonous acid [PMID 22108045, 25177542]; mono(2-ethylhexyl) phthalate [PMID 30398665]; monobenzyl phthalate [PMID 30398665].
CXCL10 is affected by nickel atom [PMID 24768652, 25583101]; nickel dichloride [PMID 23090859, 27427241]; nickel sulfate [PMID 12060402, 18096868, 18832182]; nitric oxide [PMID 13678430]; nitric oxide donor [PMID 13678430]; oleic acid [PMID 30547786]; paracetamol [PMID 15120968, 21420995, 29067470]; paraquat [PMID 22230393, 26345256]; perfluorononanoic acid [PMID 32588087]; perfluorooctane-1-sulfonic acid [PMID 27153767, 32588087, 36864359]; perfluorooctanoic acid [PMID 27153767, 32588087, 36864359]; phenethyl isothiocyanate [PMID 20423518, 23724058]; phosphorothioate oligonucleotide [PMID 26682054]; poly(I:C) [PMID 19426678, 25780039, 26682054, 28003376, 28572013, 28655636 and 5 more]; polycyclic arene [PMID 31352259]; potassium chromate [PMID 22079256]; progesterone [PMID 15557169, 17404688, 19553605]; propanal [PMID 26079696]; prostaglandin E2 [PMID 21913898]; protein kinase inhibitor [PMID 24471457, 28003376, 28924041]; quercetin [PMID 17103373, 21756928, 21967610, 26066604]; resiquimod [PMID 28924041]; ritonavir [PMID 26626330]; roflumilast [PMID 21913898]; rolipram [PMID 17996064].
CXCL10 is affected by rutin [PMID 21756928, 21967610]; ruxolitinib [PMID 22941906, 28365849]; silicon dioxide [PMID 19073995, 19428942, 22431001, 23221170, 23806026, 24211531 and 3 more]; sodium arsenite [PMID 17350061, 21911445, 23876855, 29301061]; sodium dodecyl sulfate [PMID 17936526, 23445166, 31734321]; succimer [PMID 26378955]; temozolomide [PMID 31758290]; terbinafine [PMID 24471457]; testosterone undecanoate [PMID 19074003]; titanium dioxide [PMID 19695317, 21259345, 23557971, 27760801, 30012374]; tofacitinib [PMID 22121136, 22899318, 22941906, 25398374, 25487280]; trans-piceid [PMID 21756928, 21967610]; troglitazone [PMID 19631733]; usnic acid [PMID 22777745]; valproic acid [PMID 29154799, 35594946]; zoledronic acid [PMID 24714768].
CXCL10 is in a complex with CXCR3; IRF5; RELA; RORA.